# Protein geranylgeranyltransferase type III complex
Organism: Homo sapiens
Complex Portal accession: CPX-26511
Also called: GGTase-III comple
Assembly: Heterodimer

Catalyzes the transfer of a 20-hydrocarbon geranyl-geranyl moiety from a geranyl-geranyl pyrophosphate to a protein having the C-terminal sequence -XXCC, -XCXC and -CCXX , where both cysteines may become modified. Transfers a geranylgeranyl group to mono-farnesylated YKT6 (O15498), generating doubly prenylated YKT6 ensuring the assembly of the Golgi SNARE complex.

Gene Ontology: protein geranylgeranyltransferase activity (GO:0004661); protein geranylgeranyltransferase activity (GO:0004661)

Components:
1. RABGGTB (Geranylgeranyl transferase type-2 subunit beta, UniProt P53611), 1 copy
2. PTAR1 (Protein prenyltransferase alpha subunit repeat-containing protein 1, UniProt Q7Z6K3), 1 copy

EC: 2.5.1.60
Rhea reactions: RHEA:2124
PDB structures: 6J6X
Evidence: physical interaction evidence used in manual assertion (ECO:0000353); intact:EBI-64043616
References: PMID 32128853